Reaction: FAD + apo-C1_hpah <-> Enzyme-FAD complex (SABIO-RK)

Acinetobacter baumannii: flavin reductase (NADH) (EC 1.5.1.36), C1-hpah (Q6Q271). Source: A novel two-protein component flavoprotein hydroxylase (PMID 11683878).
  apo-C1_hpah + FAD => Enzyme-FAD complex